ST3GAL5 (Homo sapiens): relations recorded in Comparative Toxicogenomics Database
Gene-to-gene relations here were derived automatically, often by joining two papers through a shared chemical. They need not mean that one gene acts on the other.

ST3GAL5 is affected by 17beta-estradiol [PMID 20660070]; Arsenic [PMID 25304211]; CGP 52608 [PMID 28238834]; S-(1,2-dichlorovinyl)-L-cysteine [PMID 33725128, 35811015]; acrolein [PMID 32699268]; aflatoxin B1 [PMID 20106945]; all-trans-retinoic acid [PMID 21934132, 33167477]; alpha-pinene [PMID 32699268]; aristolochic acid A [PMID 33212167]; arsenite(3-) [PMID 23974009]; benzene [PMID 19162166]; benzo[a]pyrene [PMID 32234424]; bisphenol A [PMID 29275510, 34947998]; bleomycin A2 [PMID 33770205]; cadmium atom [PMID 35301059]; calcitriol [PMID 26485663]; cobalt dichloride [PMID 19376846]; cyclosporin A [PMID 19770486, 20106945, 27989131]; cytarabine [PMID 33770205]; doxorubicin [PMID 29803840]; lead(0) [PMID 28903495]; lipopolysaccharide [PMID 35811015]; ochratoxin A [PMID 29098329]; ozone [PMID 32699268]; panobinostat [PMID 33770205].
ST3GAL5 is affected by paracetamol [PMID 26690555, 29067470]; progesterone [PMID 20660070]; propanal [PMID 26079696]; sodium arsenite [PMID 34032870, 37682722]; sunitinib [PMID 31533062]; thapsigargin [PMID 33770205]; trichostatin A [PMID 15901671, 28542535]; tunicamycin [PMID 22378314]; valproic acid [PMID 15901671, 17292431, 19101580, 21427059, 23179753, 24935251 and 2 more]; volatile organic compound [PMID 32699268].
ST3GAL5 is in a complex with RORA.